Pathway: peptidoglycan biosynthesis
Organism: Neisseria meningitidis serogroup B (strain ATCC BAA-335 / MC58)

Class: Cell wall biogenesis

Member: D-alanine--D-alanine ligase, gene ddl (NMB0424), UniProt Q9K0Y0, EC 6.3.2.4
  2 D-alanine + ATP = D-alanyl-D-alanine + ADP + phosphate + H(+) [RHEA:11224]
  Cofactors: Mg(2+), Mn(2+)
  Location: Cytoplasm
  Evidence for the pathway: by sequence model
Member: Phospho-N-acetylmuramoyl-pentapeptide-transferase, gene mraY (NMB0418), UniProt Q9K0Y6, EC 2.7.8.13
  UDP-N-acetyl-alpha-D-muramoyl-L-alanyl-gamma-D-glutamyl-meso-2,6-diaminopimeloyl-D-alanyl-D-alanine + di-trans,octa-cis-undecaprenyl phosphate = di-trans,octa-cis-undecaprenyl diphospho-N-acetyl-alpha-D-muramoyl-L-alanyl-D-glutamyl-meso-2,6-diaminopimeloyl-D-alanyl-D-alanine + UMP [RHEA:28386]
  Cofactors: Mg(2+)
  Location: Cell inner membrane; Multi-pass membrane protein
  Function: Catalyzes the initial step of the lipid cycle reactions in the biosynthesis of the cell wall peptidoglycan: transfers peptidoglycan precursor phospho-MurNAc-pentapeptide from UDP-MurNAc-pentapeptide onto the lipid carrier undecaprenyl phosphate, yielding undecaprenyl-pyrophosphoryl-MurNAc-pentapeptide, known as lipid I.
  Evidence for the pathway: by sequence model
Member: Penicillin-binding protein 1A, gene mrcA (NMB1807), UniProt P0A0Z6, EC 2.4.99.28, 3.4.16.4
  [GlcNAc-(1->4)-Mur2Ac(oyl-L-Ala-gamma-D-Glu-L-Lys-D-Ala-D-Ala)](n)-di-trans,octa-cis-undecaprenyl diphosphate + beta-D-GlcNAc-(1->4)-Mur2Ac(oyl-L-Ala-gamma-D-Glu-L-Lys-D-Ala-D-Ala)-di-trans,octa-cis-undecaprenyl diphosphate = [GlcNAc-(1->4)-Mur2Ac(oyl-L-Ala-gamma-D-Glu-L-Lys-D-Ala-D-Ala)](n+1)-di-trans,octa-cis-undecaprenyl diphosphate + di-trans,octa-cis-undecaprenyl diphosphate + H(+) [RHEA:23708]
  Preferential cleavage: (Ac)2-L-Lys-D-Ala-|-D-Ala. Also transpeptidation of peptidyl-alanyl moieties that are N-acyl substituents of D-alanine.
  Location: Cell inner membrane; Single-pass type II membrane protein
Member: Biosynthetic peptidoglycan transglycosylase, gene mtgA (NMB0357), UniProt P0A0Z4, EC 2.4.99.28
  [GlcNAc-(1->4)-Mur2Ac(oyl-L-Ala-gamma-D-Glu-L-Lys-D-Ala-D-Ala)](n)-di-trans,octa-cis-undecaprenyl diphosphate + beta-D-GlcNAc-(1->4)-Mur2Ac(oyl-L-Ala-gamma-D-Glu-L-Lys-D-Ala-D-Ala)-di-trans,octa-cis-undecaprenyl diphosphate = [GlcNAc-(1->4)-Mur2Ac(oyl-L-Ala-gamma-D-Glu-L-Lys-D-Ala-D-Ala)](n+1)-di-trans,octa-cis-undecaprenyl diphosphate + di-trans,octa-cis-undecaprenyl diphosphate + H(+) [RHEA:23708]
  Location: Cell inner membrane; Single-pass membrane protein
  Evidence for the pathway: by sequence model
Member: UDP-N-acetylglucosamine 1-carboxyvinyltransferase, gene murA (NMB0011), UniProt Q9K1Q9, EC 2.5.1.7
  phosphoenolpyruvate + UDP-N-acetyl-alpha-D-glucosamine = UDP-N-acetyl-3-O-(1-carboxyvinyl)-alpha-D-glucosamine + phosphate [RHEA:18681]
  Location: Cytoplasm
  Evidence for the pathway: by sequence model
Member: UDP-N-acetylenolpyruvoylglucosamine reductase, gene murB (NMB0811), UniProt Q9K016, EC 1.3.1.98
  UDP-N-acetyl-alpha-D-muramate + NADP(+) = UDP-N-acetyl-3-O-(1-carboxyvinyl)-alpha-D-glucosamine + NADPH + H(+) [RHEA:12248]
  Cofactors: FAD
  Location: Cytoplasm
  Evidence for the pathway: by sequence model
Member: UDP-N-acetylmuramate--L-alanine ligase, gene murC (NMB0423), UniProt Q9K0Y1, EC 6.3.2.8
  UDP-N-acetyl-alpha-D-muramate + L-alanine + ATP = UDP-N-acetyl-alpha-D-muramoyl-L-alanine + ADP + phosphate + H(+) [RHEA:23372]
  Location: Cytoplasm
  Function: Cell wall formation.
  Evidence for the pathway: by sequence model
Member: UDP-N-acetylmuramoylalanine--D-glutamate ligase, gene murD (NMB0420), UniProt Q9K0Y4, EC 6.3.2.9
  UDP-N-acetyl-alpha-D-muramoyl-L-alanine + D-glutamate + ATP = UDP-N-acetyl-alpha-D-muramoyl-L-alanyl-D-glutamate + ADP + phosphate + H(+) [RHEA:16429]
  Location: Cytoplasm
  Evidence for the pathway: by sequence model
Member: UDP-N-acetylmuramoyl-L-alanyl-D-glutamate--2,6-diaminopimelate ligase, gene murE (NMB0414), UniProt Q9K0Y9, EC 6.3.2.13
  UDP-N-acetyl-alpha-D-muramoyl-L-alanyl-D-glutamate + meso-2,6-diaminopimelate + ATP = UDP-N-acetyl-alpha-D-muramoyl-L-alanyl-gamma-D-glutamyl-meso-2,6-diaminopimelate + ADP + phosphate + H(+) [RHEA:23676]
  Cofactors: Mg(2+)
  Location: Cytoplasm
  Evidence for the pathway: by sequence model
Member: UDP-N-acetylglucosamine--N-acetylmuramyl-(pentapeptide) pyrophosphoryl-undecaprenol N-acetylglucosamine transferase, gene murG (NMB0422), UniProt Q9K0Y2, EC 2.4.1.227
  di-trans,octa-cis-undecaprenyl diphospho-N-acetyl-alpha-D-muramoyl-L-alanyl-D-glutamyl-meso-2,6-diaminopimeloyl-D-alanyl-D-alanine + UDP-N-acetyl-alpha-D-glucosamine = di-trans,octa-cis-undecaprenyl diphospho-[N-acetyl-alpha-D-glucosaminyl-(1->4)]-N-acetyl-alpha-D-muramoyl-L-alanyl-D-glutamyl-meso-2,6-diaminopimeloyl-D-alanyl-D-alanine + UDP + H(+) [RHEA:31227]
  Location: Cell inner membrane; Peripheral membrane protein; Cytoplasmic side
  Function: Cell wall formation. Catalyzes the transfer of a GlcNAc subunit on undecaprenyl-pyrophosphoryl-MurNAc-pentapeptide (lipid intermediate I) to form undecaprenyl-pyrophosphoryl-MurNAc-(pentapeptide)GlcNAc (lipid intermediate II).
  Evidence for the pathway: by sequence model
Member: Glutamate racemase, gene murI (NMB0458), UniProt P0A0R0, EC 5.1.1.3
  L-glutamate = D-glutamate [RHEA:12813]
  Function: Provides the (R)-glutamate required for cell wall biosynthesis.
  Evidence for the pathway: by sequence model
Member: Probable peptidoglycan D,D-transpeptidase PenA, gene penA (NMB0413), UniProt P0A0U9, EC 3.4.16.4
  Preferential cleavage: (Ac)2-L-Lys-D-Ala-|-D-Ala. Also transpeptidation of peptidyl-alanyl moieties that are N-acyl substituents of D-alanine.
  Location: Cell inner membrane; Single-pass membrane protein
  Evidence for the pathway: by sequence model
